# SNAP47
Organism: Homo sapiens
Identifier: Q5SQN1
Protein name: Synaptosomal-associated protein 47

Regulation collected from pathway and interaction resources:
1. AR (Androgen receptor) regulates transcription of SNAP47 [HTRIdb; PMID 20610535]
2. STAT6 (Signal transducer and activator of transcription 6) regulates transcription of SNAP47 [PAZAR; PMID 21828071]
3. Binding partners, no direction known: STX12 [HINT, IntAct; PMID 26359495, 33961781]

Intercellular roles and location: intracellular